Candidate Homo sapiens genes, from OCR of the figure and alias matching: G6PD, OGT, CD36, PPARA, SLC16A1, BDH1

Caption: Multimodal regulation of cardiac metabolic flux and enzymatic hierarchy. (A) Disordered Glucose Metabolism. (B) Lipid Metabolism Disorder. (C) Ketone Metabolism. Figure 3 delineates the multimodal regulation of cardiac metabolic flux and enzymatic hierarchy. Panel (A) illustrates abnormal partitioning of glycolytic intermediates under pathological stress, including diversion into the hexosamine biosynthetic pathway (HBP) and pentose phosphate pathway (PPP), driven by impaired mitochondrial pyruvate uptake via MPC1/MPC2 defects. Panel (B) depicts lipid overload from PPARα/γ hyperactivation, leading to lipotoxic intermediate accumulation (e.g., ceramides) that activate PKCθ/JNK signaling, insulin resistance, and myocardial fibrosis, alongside endoplasmic reticulum stress (ERS)-mediated regulation of lipid-metabolizing enzymes. Panel (C) highlights upregulated ketone utilization in heart failure (e.g., SLC16A1-mediated ketone uptake and BDH1 elevation), despite inefficiencies from low P/O ratios and competition with glucose oxidation
Paper: Energy metabolism in cardiovascular diseases: unlocking the hidden powerhouse of cardiac pathophysiology. Li Chen, et al. Front Endocrinol (Lausanne). 2025;16(NA). PMC12176563, F3
Pathway figure: Multimodal regulation of cardiac metabolic flux and enzymatic hierarchy
